Reaction: D-Malate <-> H2O + Maleate (SABIO-RK)

Methanocaldococcus jannaschii: maleate hydratase (EC 4.2.1.31), leuD (Q58673), leuC (P81291), leuD (Q58673). Source: Enzymology and evolution of the pyruvate pathway to 2-oxobutyrate in Methanocaldococcus jannaschii (PMID 17449626).
  - H2O + Maleate => D-Malate; rate law Michaelis-Menten; recombinant; pH 7.5, 60 °C; concentration(unknown compound) 0.0025 to 0.01 mg/ml, Vmax 0.0005667 ± 3.333e-05 mol s^-1 g^-1, Km(Maleate) 0.0004 ± 5e-05 M, kcat 36 ± 2 s^-1, kcat/Km(Maleate) 9e+04 M^-1 s^-1
  - H2O + Maleate => D-Malate; rate law Michaelis-Menten; recombinant; pH 7.5, 60 °C; kcat/Km(Maleate) 1.1e+05 M^-1 s^-1, concentration(unknown compound) 0.0025 mg/ml, Km(Maleate) 0.00018 ± 3e-05 M, kcat 20 ± 1 s^-1, Vmax 0.0003167 ± 1.5e-05 mol s^-1 g^-1
Methanocaldococcus jannaschii: homoaconitate hydratase (EC 4.2.1.36).
  - Maleate + H2O => D-Malate; rate law Michaelis-Menten; recombinant; pH 9, 60 °C; Vmax 9.167e-05 ± 5e-06 mol s^-1 g^-1, kcat 6 s^-1, kcat/Km(Maleate) 1.8e+04 M^-1 s^-1, Km(Maleate) 0.00033 ± 5e-05 M, concentration(unknown compound) 0.02 mg/ml